2-(7-(3,4-dimethoxyphenyl)imidazo(1,2-c)pyrimidin-5-ylamino)nicotinamide
Homo sapiens, Comparative Toxicogenomics Database, MeSH C477642

2-(7-(3,4-dimethoxyphenyl)imidazo(1,2-c)pyrimidin-5-ylamino)nicotinamide results in decreased activity of protein:
- MAP4K2 (PMID 22815993)

Interactions in context:
- 2-(7-(3,4-dimethoxyphenyl)imidazo(1,2-c)pyrimidin-5-ylamino)nicotinamide inhibits the reaction [bisphenol A results in increased expression of ATG7 protein] (PMID 37257343)
- 2-(7-(3,4-dimethoxyphenyl)imidazo(1,2-c)pyrimidin-5-ylamino)nicotinamide inhibits the reaction [bisphenol A results in increased expression of BECN1 protein] (PMID 37257343)
- BRAF protein mutant form results in increased susceptibility to [2-(2-chloro-4-iodophenylamino)-N-cyclopropylmethoxy-3,4-difluorobenzamide co-treated with 2-(7-(3,4-dimethoxyphenyl)imidazo(1,2-c)pyrimidin-5-ylamino)nicotinamide] (PMID 22815993)
- KRAS protein mutant form results in increased susceptibility to 2-(7-(3,4-dimethoxyphenyl)imidazo(1,2-c)pyrimidin-5-ylamino)nicotinamide (PMID 22815993)
- 2-(7-(3,4-dimethoxyphenyl)imidazo(1,2-c)pyrimidin-5-ylamino)nicotinamide inhibits the reaction [bisphenol A results in increased expression of NFE2L2 protein] (PMID 37257343)
- 2-(7-(3,4-dimethoxyphenyl)imidazo(1,2-c)pyrimidin-5-ylamino)nicotinamide inhibits the reaction [bisphenol A results in increased phosphorylation of SYK protein] (PMID 37257343)

Effects on cell and tissue processes:
- 2-(7-(3,4-dimethoxyphenyl)imidazo(1,2-c)pyrimidin-5-ylamino)nicotinamide inhibits the reaction [bisphenol A results in increased autophagy], in Spleen, B-Lymphocytes, Cell Line (PMID 37257343)
- 2-(7-(3,4-dimethoxyphenyl)imidazo(1,2-c)pyrimidin-5-ylamino)nicotinamide promotes the reaction [bisphenol A results in decreased cellular metabolic process], in Spleen, B-Lymphocytes, Cell Line (PMID 37257343)
- [2-(7-(3,4-dimethoxyphenyl)imidazo(1,2-c)pyrimidin-5-ylamino)nicotinamide results in increased susceptibility to AZ-628] which results in decreased cellular metabolic process, in HCT116 Cells (PMID 22815993)
- [BRAF protein mutant form results in increased susceptibility to [2-(2-chloro-4-iodophenylamino)-N-cyclopropylmethoxy-3,4-difluorobenzamide co-treated with 2-(7-(3,4-dimethoxyphenyl)imidazo(1,2-c)pyrimidin-5-ylamino)nicotinamide]] which results in decreased cellular metabolic process, in HT29 Cells (PMID 22815993)
- [KRAS protein mutant form results in increased susceptibility to 2-(7-(3,4-dimethoxyphenyl)imidazo(1,2-c)pyrimidin-5-ylamino)nicotinamide] which results in decreased cellular metabolic process, in HCT116 Cells (PMID 22815993)
- 2-(7-(3,4-dimethoxyphenyl)imidazo(1,2-c)pyrimidin-5-ylamino)nicotinamide affects mRNA splicing, via spliceosome, in HEK293 Cells (PMID 36724942)
- [2-(7-(3,4-dimethoxyphenyl)imidazo(1,2-c)pyrimidin-5-ylamino)nicotinamide affects spliceosomal snRNP assembly] which affects mRNA splicing, via spliceosome, in HEK293 Cells (PMID 36724942)
- 2-(7-(3,4-dimethoxyphenyl)imidazo(1,2-c)pyrimidin-5-ylamino)nicotinamide inhibits the reaction [bisphenol A results in increased protein lipidation], in Spleen, B-Lymphocytes, Cell Line (PMID 37257343)
- 2-(7-(3,4-dimethoxyphenyl)imidazo(1,2-c)pyrimidin-5-ylamino)nicotinamide affects spliceosomal snRNP assembly, in HEK293 Cells (PMID 36724942)
